pheophytinase (PPH, UniProt Q9FFZ1)

Organism: Arabidopsis thaliana
EC: 3.1.1.14

Reactions catalysed:
pheophytin a + Water => pheophorbide a + Phytol + 2 Hydrogen Ion

Function:
Pheophytinase is an enzyme in the chloroplast that catalyzes a reaction in the chlorophyll a degradation II pathway whereby pheophytin a is converted into pheophorbide a and phytol.